Pathway figure: The acetyl-CoA-gated metabolic checkpoint and cordycepin biosynthetic pathways in C
Paper: An Acetyl-CoA-Gated Metabolic Checkpoint Links Precursor Supply to Cordycepin Biosynthesis in Cordyceps militaris. Hucheng Zhang, et al. Curr Issues Mol Biol. 2026 Apr;48(4). PMC13114370, F12

Caption: Model of the acetyl-CoA-gated metabolic checkpoint and cordycepin biosynthetic pathways in C. militaris. Note: Sensing module: Enhanced TCA cycle and β-oxidation drive 4.1-fold acetyl-CoA surplus. Execution module: Acetyl-CoA activates CCM_06472 via Lys123 acetylation () and inhibits it via Ser34 phosphorylation (⊣). Allocation module: High-yield GYS60 channels the majority of acetyl-CoA flux into cordycepin via a coupled assembly (no competition), while low-yield GYS80 only channels a small fraction (diverted by purine salvage and feedback inhibition). Dashed arrows indicate allosteric activation
